ELK3: innate immunity interactions
Curated in InnateDB. Organism: Homo sapiens.

APP physically associates with ELK3 (physical association; ELK3 DNA). protein array, PMID 21832049
NME2 physically associates with ELK3 promoter (physical association; ELK3 DNA). chromatin immunoprecipitation assay, epithelial cell of lung, lung adenocarcinoma cell line, PMID 25249619